MNXR202375: reaction in the MetaNetX namespace

Reaction: (6-hydroxyhexanoyl)(n) (MNXM1560854) + H2O (WATER) = (6-hydroxyhexanoyl)(n-1) (MNXM1560855) + 6-hydroxyhexanoate (MNXM1994)
Not balanced or not checked.

The same reaction in each source database:
- Rhea 75967: (6-hydroxyhexanoyl)(n) + H2O = (6-hydroxyhexanoyl)(n-1) + 6-hydroxyhexanoate + H(+)
